Differential regulation of skin barrier proteins by Rhodiola crenulata root extract
Upregulation of FLG, LOR, and IVL Expression by Rhodiola crenulata Root Extract via Aryl Hydrocarbon Receptor: Differential Involvement of OVOL1. Akiko Hashimoto-Hachiya, et al. Int J Mol Sci. 2018 Jun;19(6):1654. PMC6032276, F6

Differential regulation of skin barrier proteins by Rhodiola crenulata root extract. RCE is a potent activator of AHR. Ligation of AHR by RCE upregulates gene and protein expression of CYP1A1 as well as skin barrier proteins such as FLG, LOR, and IVL. The upregulation of CYP1A1 and IVL is directly regulated by AHR. However, the FLG and LOR upregulation is mainly regulated by AHR-OVOL1 signaling (solid arrows). However, there may exist another pathway in which AHR directly upregulates FLG and LOR expression (dotted arrows). Coordinated upregulation of skin barrier proteins by RCE may be beneficial for the management of barrier-disrupted inflammatory skin diseases such as atopic dermatitis.

Candidate Homo sapiens genes, from OCR of the figure and alias matching: OVOL1, FLG, AHR, IVL, CYP1A1
